Relations of Homo sapiens DHFR in Recon X, through Pathway Commons
Pathway Commons derived these pairs by rule from the database's reactions. Any PMIDs belong to those reactions, and may not test the pair.

DHFR catalyses a step that follows the step catalysed by ALDH1L1 [PMID 2733692, 6504041]; ALDOB [PMID 2996495, 6284103, 6298387, 6753936, 6815419, 8916913 and 2 more]; ALDOC [PMID 6753936, 6815419, 8916913, 9693960, 11716357]; AOC1 [PMID 2051998, 3111885, 8920635, 9119395, 9131641, 9653080 and 9 more]; AOC2 [PMID 4156831, 8255365, 8920635, 9653080, 9924972, 10389141 and 7 more]; AOC3 [PMID 2051998, 3111885, 4156831, 7040832, 8255365, 8920635 and 18 more]; AOX1 [PMID 6380540, 11306106, 11569919, 16143537]; ATIC [PMID 6504041, 9378707, 11948179, 14966129]; DUOX1 [PMID 11569919, 15677770, 15972824, 16143537]; DUOX2 [PMID 11569919, 15677770, 15972824, 16143537]; GPX2 [PMID 11569919, 15802613, 16143537, 17015272, 17015273]; GPX4 [PMID 11569919, 15802613, 16143537, 17015272, 17015273]; HMGCS1 [PMID 1643670, 8343533, 11569919, 16087479, 16143537, 16756494 and 1 more]; HMGCS2 [PMID 1643670, 8343533, 11569919, 16087479, 16143537, 16756494 and 1 more]; MAOA [PMID 4156831, 8255365, 8920635, 9653080, 9924972, 10389141 and 7 more]; MAOB [PMID 4156831, 8255365, 8920635, 9653080, 9924972, 10389141 and 7 more]; MGLL [PMID 6753936, 6815419, 8916913, 9495531, 9693960, 11716357]; MTHFD1 [PMID 6504041]; MTR [PMID 6504041, 8968736, 9013615]; PNPO [PMID 6380540, 11569919, 15182361, 16143537]; PRDX6 [PMID 9164836, 9665099, 10600166, 10753880, 11013238, 11569919 and 1 more]; RRM1 [PMID 1631094, 6504041, 6882460, 15153070]; RRM2 [PMID 1631094, 6504041, 6882460, 15153070]; RRM2B [PMID 1631094, 6504041, 6882460, 15153070]; SHMT1 [PMID 6504041, 8505317, 8611185, 9038835].
DHFR catalyses a step that follows the step catalysed by SLC19A1 [PMID 6504041, 11375437, 14770311]; SLC46A1 [PMID 2248959, 6323448, 8662720, 17129779]; SOD1 [PMID 1332049, 3889846, 11569919, 16143537]; TYMS [PMID 2243092, 2656695, 6323448, 6504041, 14967037].
DHFR catalyses a step that precedes the step catalysed by ABTB2 [PMID 1657986, 11569919, 12054464, 16143537]; ALDOB [PMID 2996495, 6284103, 6298387, 6753936, 6815419, 8916913 and 2 more]; ALDOC [PMID 6753936, 6815419, 8916913, 9693960, 11716357]; ATIC [PMID 6504041, 9378707, 11948179, 14966129]; CAT [PMID 1657986, 11569919, 12054464, 16143537]; DCK [PMID 170276, 6189823, 6285247, 6753936, 6815419, 8155713 and 4 more]; EPX [PMID 10464338, 11569919, 16143537]; FPGS [PMID 6504041, 10777604]; FTCD [PMID 6323448, 6504041, 12815595]; GK [PMID 6753936, 6815419, 8916913, 9693960, 11716357]; GK2 [PMID 6753936, 6815419, 8916913, 9693960, 11716357]; GPX2 [PMID 11569919, 15802613, 16143537, 17015272, 17015273]; GPX4 [PMID 11569919, 15802613, 16143537, 17015272, 17015273]; HMGCS1 [PMID 1643670, 8343533, 11569919, 16087479, 16143537, 16756494 and 1 more]; HMGCS2 [PMID 1643670, 8343533, 11569919, 16087479, 16143537, 16756494 and 1 more]; MTHFD1 [PMID 1881876, 6323448, 6504041]; PNPO [PMID 6380540, 11569919, 15182361, 16143537]; PRDX6 [PMID 9164836, 9665099, 10600166, 10753880, 11013238, 11569919 and 1 more]; RRM1 [PMID 1631094, 6504041, 6882460, 15153070]; RRM2 [PMID 1631094, 6504041, 6882460, 15153070]; RRM2B [PMID 1631094, 6504041, 6882460, 15153070]; SHMT1 [PMID 6323448, 6504041, 8505317, 8611185, 9038835]; SLC19A1 [PMID 6504041, 11375437, 14770311].
DHFR controls consumption of (6S)-5,6,7,8-tetrahydrofolate(2-) [PMID 6504041]; 2,5-dihydroxybenzaldehyde [PMID 11569919, 16143537]; 2,5-dihydroxybenzoate [PMID 11569919, 16143537]; D-glyceraldehyde [PMID 6753936, 6815419, 8916913, 9693960, 11716357]; Folate; dihydrofolate(2-) [PMID 6504041]; glycerol [PMID 6753936, 6815419, 8916913, 9693960, 11716357]; hydrogen peroxide [PMID 11569919, 16143537].
DHFR controls production of (6S)-5,6,7,8-tetrahydrofolate(2-) [PMID 6504041]; 2,5-dihydroxybenzaldehyde [PMID 11569919, 16143537]; 2,5-dihydroxybenzoate [PMID 11569919, 16143537]; D-glyceraldehyde [PMID 6753936, 6815419, 8916913, 9693960, 11716357]; dihydrofolate(2-) [PMID 2248959, 6323448, 6504041]; glycerol [PMID 6753936, 6815419, 8916913, 9693960, 11716357]; hydrogen peroxide [PMID 11569919, 16143537].